SynGO synapse annotation of Rabac1
GO-CAM causal activity model. Organism: Rattus norvegicus.
Rationale: Figures 9A,B,suppl1 and 10B show the colocalization of Pra1 with the presynaptic vesicle marker synaptophysin using immunofluorescence staining on hippocampal neuronal cultures. Experimental description: "Hippocampi were harvested from Pclo(wt/wt) and Pclo(gt/gt) (Wistar) P0-2 rats of either sex" p.23
Gene products: Rabac1

Annotated activities:
1. activity of Rabac1 [cell-based assay, confocal microscopy, immunodetection assay: PMID 31074746]
   occurs in: presynapse (part of glutamatergic synapse (part of hippocampal formation)) [PMID 31074746]